Organism: Geobacter sp. FRC-32
Source: RegPrecise 3
Regulator type: Transcription factor
Regulation mode: repressor
Size: 1 genes in 1 operons
Method: comparative genomics reconstruction; positions are relative to the first gene's start codon

Regulated operons:
- nrdJ. Sites: GCCATATATGTTGTGG at -89 (score 5.2); CCACTAAATATAGTAT at -57 (score 4.3). Genes: nrdJ (Geob_3024): Ribonucleotide reductase of class II (coenzyme B12-dependent) (EC 1.17.4.1).

Regulon: NrdR regulon
Biological process: Deoxyribonucleotide biosynthesis
Effector: Deoxyribonucleotides
Regulator family: NrdR
Regulator locus tag: Geob_2674
Regulog: NrdR - Desulfuromonadales
